UDP-N-acetyl-alpha-D-glucosamine biosynthesis in Edwardsiella ictaluri (strain 93-146)

Class: Nucleotide-sugar biosynthesis

Sub-pathway: N-acetyl-alpha-D-glucosamine 1-phosphate from alpha-D-glucosamine 6-phosphate (route II)
Step 2 of 2: Bifunctional protein GlmU, gene glmU (NT01EI_3914), UniProt C5BF42, EC 2.7.7.23, 2.3.1.157
  alpha-D-glucosamine 1-phosphate + acetyl-CoA = N-acetyl-alpha-D-glucosamine 1-phosphate + CoA + H(+) [RHEA:13725]
  N-acetyl-alpha-D-glucosamine 1-phosphate + UTP + H(+) = UDP-N-acetyl-alpha-D-glucosamine + diphosphate [RHEA:13509]
  Cofactors: Mg(2+)
  Location: Cytoplasm
  Function: Catalyzes the last two sequential reactions in the de novo biosynthetic pathway for UDP-N-acetylglucosamine (UDP-GlcNAc). The C-terminal domain catalyzes the transfer of acetyl group from acetyl coenzyme A to glucosamine-1-phosphate (GlcN-1-P) to produce N-acetylglucosamine-1-phosphate (GlcNAc-1-P), which is converted into UDP-GlcNAc by the transfer of uridine 5-monophosphate (from uridine 5-triphosphate), a reaction catalyzed by the N-terminal domain.
  Evidence for the pathway: by sequence model

Sub-pathway: UDP-N-acetyl-alpha-D-glucosamine from N-acetyl-alpha-D-glucosamine 1-phosphate
Step 1 of 1: Bifunctional protein GlmU, gene glmU (NT01EI_3914), UniProt C5BF42, EC 2.7.7.23, 2.3.1.157
  alpha-D-glucosamine 1-phosphate + acetyl-CoA = N-acetyl-alpha-D-glucosamine 1-phosphate + CoA + H(+) [RHEA:13725]
  N-acetyl-alpha-D-glucosamine 1-phosphate + UTP + H(+) = UDP-N-acetyl-alpha-D-glucosamine + diphosphate [RHEA:13509]
  Cofactors: Mg(2+)
  Location: Cytoplasm
  Function: Catalyzes the last two sequential reactions in the de novo biosynthetic pathway for UDP-N-acetylglucosamine (UDP-GlcNAc). The C-terminal domain catalyzes the transfer of acetyl group from acetyl coenzyme A to glucosamine-1-phosphate (GlcN-1-P) to produce N-acetylglucosamine-1-phosphate (GlcNAc-1-P), which is converted into UDP-GlcNAc by the transfer of uridine 5-monophosphate (from uridine 5-triphosphate), a reaction catalyzed by the N-terminal domain.
  Evidence for the pathway: by sequence model
